# putative glycosyltransferase (PA5456)

Organism: Pseudomonas aeruginosa PAO1
Location: Cytoplasmic
General function: lipopolysaccharide biosynthetic process, O antigen biosynthetic process, lipopolysaccharide biosynthetic process
Specific function: transferase activity, transferring glycosyl groups, transferase activity, transferring glycosyl groups